1-hexadecanoyl-sn-glycerol (cpd25322) in ModelSEED biochemistry

formula C19H38O4, charge 0, mass 330.0; SMILES CCCCCCCCCCCCCCCC(=O)OC[C@@H](O)CO; InChIKey QHZLMUACJMDIAE-SFHVURJKSA-N

Synonyms: (2S)-1-O-hexadecanoylglycerol; (2S)-1-O-palmitoylglycerol; (2S)-2,3-dihydroxypropyl hexadecanoate; (S)-1-monopalmitin; (S)-2,3-dihydroxypropyl n-hexadecanoate; 1-monohexadecanoylglycerol; 1-monopalmitin; 1-palmitoyl-sn-glycerol

MetaCyc CPD-8508; ChEBI 75542

Formed in:
- H2O + 1-Palmitoylglycerol 3-phosphate => Phosphate + 1-hexadecanoyl-sn-glycerol (rxn42229)
- H2O + 1-Palmitoylglycerophosphocholine => H+ + Phosphocholine + 1-hexadecanoyl-sn-glycerol (rxn51322)
Consumed in:
- 1,2-(9Z-octadecenoyl)-sn-glycero-3-phosphocholine + 1-hexadecanoyl-sn-glycerol <=> 1-hexadecanoyl-3-(9Z)-octadecenoyl-sn-glycerol + (9Z-octadecenoyl)-sn-glycero-3-phosphocholine (rxn50862)
- ATP + 1-hexadecanoyl-sn-glycerol <=> ADP + H+ + 1-Palmitoylglycerol 3-phosphate (rxn51702)